MNXR156363: 3 methylbutanoic acid exchange

Reaction: 3 methylbutanoic acid (MNXM1091853) [side 1] = 3 methylbutanoic acid (MNXM1091853) [side 2]
Mass and charge balanced. Transport between compartments.
Compounds:
- 3 methylbutanoic acid (MNXM1091853; biggM:3mba)

The same reaction in each source database:
- BiGG EX_3mba_e (3 methylbutanoic acid exchange): 3 methylbutanoic acid [model boundary] = 3 methylbutanoic acid [extracellular]
